A compound

[Properties]
Formula: C23H40O15
Exact mass: 556.2367
Mol weight: 556.55

[Reactions]
Octanoyl-CoA + 2-O-[alpha-D-Glucopyranosyl-(1->6)-alpha-D-glucopyranosyl]-D-glycerate <=> CoA + this compound (R12159, EC 2.3.1.273)

Name of this compound: 2-O-[6-O-Octanoyl-alpha-D-glucopyranosyl-(1->6)-alpha-D-glucopyranosyl]-D-glycerate
KEGG compound C21969

[Cross-references]
PubChem: 376219002
